Menaquinone biosynthesis in Rickettsia peacockii (strain Rustic)

Class: Quinol/quinone metabolism

Sub-pathway: menaquinol from 1,4-dihydroxy-2-naphthoate
Step 2 of 2: Ubiquinone/menaquinone biosynthesis C-methyltransferase UbiE, gene ubiE (RPR_06415), UniProt C4K2K3, EC 2.1.1.163, 2.1.1.201
  a 2-demethylmenaquinol + S-adenosyl-L-methionine = a menaquinol + S-adenosyl-L-homocysteine + H(+) [RHEA:42640]
  a 2-methoxy-6-(all-trans-polyprenyl)benzene-1,4-diol + S-adenosyl-L-methionine = a 5-methoxy-2-methyl-3-(all-trans-polyprenyl)benzene-1,4-diol + S-adenosyl-L-homocysteine + H(+) [RHEA:28286]
  Function: Methyltransferase required for the conversion of demethylmenaquinol (DMKH2) to menaquinol (MKH2) and the conversion of 2-polyprenyl-6-methoxy-1,4-benzoquinol (DDMQH2) to 2-polyprenyl-3-methyl-6-methoxy-1,4-benzoquinol (DMQH2).
  Evidence for the pathway: by sequence model
